E3 ubiquitin-protein ligase ZNRF3
KEGG ortholog K16273
Symbol: ZNRF3
EC: 2.3.2.27

## Pathways
Wnt signaling pathway (map04310)

## Functional classification
KEGG Orthology (KO) > Brite Hierarchies > Protein families: genetic information processing > Ubiquitin system
Enzymes > 2. Transferases > 2.3  Acyltransferases > 2.3.2  Aminoacyltransferases > 2.3.2.27  RING-type E3 ubiquitin transferase
Ubiquitin system > Ubiquitin ligases (E3) > Single Ring-finger type E3 > Other single Ring-finger type E3

## Genes in model organisms
Homo sapiens (human): ZNRF3
Mus musculus (house mouse): Znrf3
Rattus norvegicus (rat): Znrf3
Danio rerio (zebrafish): znrf3

## References
Hao HX et al. ZNRF3 promotes Wnt receptor turnover in an R-spondin-sensitive manner. Nature 485:195-200 (2012) doi:10.1038/nature11019
